A drug

[Properties]
  Formula: C9H7INO3. Na
  Exact mass: 330.9385
  Mol weight: 327.05

[Efficacy]
  Diagnostic aid (renal function determination), Radioactive agent

This drug is Iodohippurate sodium I 131 (USP).
KEGG drug D04570
Also called: Sodium iodohippurate (131I) (JP18/INN); Hippuran I 131 (TN)

[Classification]
  Anatomical Therapeutic Chemical (ATC) classification > V VARIOUS > V09 DIAGNOSTIC RADIOPHARMACEUTICALS > V09C RENAL SYSTEM > V09CX Other renal system diagnostic radiopharmaceuticals > V09CX02 Sodium iodohippurate (131I)
  Drugs listed in the Japanese Pharmacopoeia > Chemicals

[Comment]
  ATC code: V09CX02

[Cross-references]
  CAS: 881-17-4
  PubChem: 47206414
  LigandBox: D04570
  NIKKAJI: J1.590.367H
